Caption: Natural compounds act on the key nodes of the PI3K/Akt signaling pathway.
Paper: Inhibition and potential treatment of colorectal cancer by natural compounds via various signaling pathways. Mingchuan Wang, et al. Front Oncol. 2022;12:956793. PMC9496650, F3
Pathway figure: Inhibition and potential treatment of colorectal cancer by natural compounds via various signaling pathways
